Acetyl-CoA biosynthesis in Shewanella woodyi (strain ATCC 51908 / MS32)

Class: Metabolic intermediate biosynthesis

Sub-pathway: acetyl-CoA from acetate
Step 1 of 2: Acetate kinase, gene ackA (Swoo_2886), UniProt B1KJX4, EC 2.7.2.1
  acetate + ATP = acetyl phosphate + ADP [RHEA:11352]
  Cofactors: Mg(2+), Mn(2+)
  Location: Cytoplasm
  Evidence for the pathway: by sequence model
